Curated chemical-gene interactions, Comparative Toxicogenomics Database
Organism: Rattus norvegicus

The compound results in increased expression of protein:
- Ppara, Pparg (PMID 22135674)

Interactions in context:
- [the compound co-treated with 2-chloro-5-nitrobenzanilide] results in increased expression of CCL2 mRNA (PMID 22135674)
- [the compound co-treated with 2-chloro-5-nitrobenzanilide] results in increased expression of CCL2 protein (PMID 22135674)
- [the compound co-treated with MK-886] results in increased expression of CCL2 mRNA (PMID 22135674)
- [the compound co-treated with MK-886] results in increased expression of CCL2 protein (PMID 22135674)
- [the compound co-treated with 2-chloro-5-nitrobenzanilide] results in increased expression of EGR1 mRNA (PMID 22135674)
- [the compound co-treated with 2-chloro-5-nitrobenzanilide] results in increased expression of EGR1 protein (PMID 22135674)
- [the compound co-treated with MK-886] results in increased expression of EGR1 mRNA (PMID 22135674)
- [the compound co-treated with MK-886] results in increased expression of EGR1 protein (PMID 22135674)

Effects on cell and tissue processes:
- [paclobutrazol affects linoleic acid metabolic process] which results in decreased abundance of the compound, in Serum (PMID 35298131)
- [Sodium Fluoride affects metabolic process] which results in increased abundance of the compound, in Serum (PMID 34089294)

Compound: 13-hydroperoxy-9,11-octadecadienoic acid (MeSH C038649)
